Ahsg (MGI:MGI:107189)
Organism: Mus musculus
Type: Gene Ontology causal activity model

Annotated activities:
- Ahsg acts causally upstream of or within ossification [direct assay: PMID 8695840]